Olfr1158 (MGI:MGI:3030992)
Organism: Mus musculus
Type: Gene Ontology causal activity model

Annotated activities:
- Or9m2 acts causally upstream of or within G protein-coupled receptor signaling pathway [sequence alignment: PMID 14611657]
- Or9m2 acts causally upstream of or within sensory perception of smell [sequence alignment: PMID 14611657]
- Or9m2 has olfactory receptor activity [sequence alignment: PMID 14611657]
Other statements:
- Or9m2 (located in membrane) [sequence alignment: PMID 14611657]